Transcription factor: Arntl (basic helix-loop-helix ARNT like 1)
Species: Mus musculus
Database: TRRUST v2
Content: regulatory links found by sentence-based text mining and checked by hand

Activated targets (3):
- Bhlhe40 (basic helix-loop-helix family, member e40): PMID 19032342, 16267380
- Per1 (period circadian clock 1): PMID 12397359, 12544823, 15147242, 16267380, 21479263
- Per2 (period circadian clock 2): PMID 24051492

Repressed targets (2):
- Nfe2l2 (nuclear factor, erythroid derived 2, like 2): PMID 23547261
- Vwf (Von Willebrand factor): PMID 20658528

Targets, direction not stated (7):
- Wnt10a (WNT family member 10A): PMID 7787888
- Dbp (D site albumin promoter binding protein): PMID 16474407
- Ctnnb1 (catenin beta 1): PMID 7787888
- Bhlhe41 (basic helix-loop-helix family, member e41): PMID 16267380
- Cxcl5 (C-X-C motif chemokine ligand 5): PMID 25064128
- Tcf3 (transcription factor 3): PMID 7787888
- Maoa (monoamine oxidase A): PMID 18439826
